EC 3.6.1.22, NAD+ diphosphatase (SABIO-RK enzyme)
Other names: NAD+ phosphohydrolase; nicotinamide adenine dinucleotide pyrophosphatase; NADP pyrophosphatase; NADH pyrophosphatase
Class: Hydrolases > Acting on acid anhydrides > In phosphorous-containing anhydrides

Reactions measured:
- NAD+ + H2O <-> AMP + Nicotinamide nucleotide
- H2O + Deamino-NAD+ <-> AMP + Nicotinate D-ribonucleotide
- NADH + H2O <-> AMP + Reduced nicotinamide nucleotide
- H2O + NADPH <-> Adenosine 2',5'-bisphosphate + Reduced nicotinamide nucleotide
- H2O + Coenzyme A <-> Adenosine 3',5'-bisphosphate + 4'-Phosphopantetheine